RHEA:41143: 1-O-hexadecyl-sn-glycero-3-phosphocholine + H2O = 1-O-hexadecyl-sn-glycero-3-phosphate + choline + H(+)

Left side:
- 1-O-hexadecyl-sn-glycero-3-phosphocholine [lysophosphatidylcholine O-16:0/0:0]: CHEBI:64496; formula C24H52NO6P, charge 0; SMILES CCCCCCCCCCCCCCCCOC[C@@H](O)COP(=O)([O-])OCC[N+](C)(C)C
- H2O [water]: CHEBI:15377; formula H2O, charge 0; SMILES O
Right side:
- 1-O-hexadecyl-sn-glycero-3-phosphate [1-hexadecyl-sn-glycero-3-phosphate(2−)]: CHEBI:77580; formula C19H39O6P, charge -2; SMILES CCCCCCCCCCCCCCCCOC[C@@H](O)COP(=O)([O-])[O-]
- choline: CHEBI:15354; formula C5H14NO, charge 1; SMILES C[N+](C)(C)CCO
- H(+) [hydron]: CHEBI:15378; formula H, charge 1; SMILES [H+]
Reaction SMILES (left to right): CCCCCCCCCCCCCCCCOC[C@@H](O)COP(=O)([O-])OCC[N+](C)(C)C.[H]O[H]>>CCCCCCCCCCCCCCCCOC[C@@H](O)COP(=O)([O-])[O-].C[N+](C)(C)CCO.[H+]
Status: approved, chemically balanced.
Specific form of: a 1-O-alkyl-sn-glycero-3-phosphocholine + H2O = a 1-O-alkyl-sn-glycero-3-phosphate + choline + H(+) (RHEA:39927)

Enzymes curated in Swiss-Prot (12 proteins, 7 organisms):
- Corynebacterium pseudotuberculosis: pld, Phospholipase D (P20626; experimental; PMID:14732720)
- Homo sapiens (Human): ENPP2, Autotaxin (Q13822; physiological direction left-to-right; experimental; PMID:12176993); GDPD3, Lysophospholipase D GDPD3 (Q7L5L3; physiological direction left-to-right; by similarity); GDPD1, Lysophospholipase D GDPD1 (Q8N9F7; physiological direction left-to-right; by similarity)
- Mus musculus (Mouse): Gdpd3, Lysophospholipase D GDPD3 (Q99LY2; physiological direction left-to-right; experimental; PMID:25528375); Gdpd1, Lysophospholipase D GDPD1 (Q9CRY7; physiological direction left-to-right; experimental; PMID:25596343); Enpp2, Autotaxin (Q9R1E6; physiological direction left-to-right; by similarity)
- Rattus norvegicus (Rat): Gdpd1, Lysophospholipase D GDPD1 (Q0VGK4; physiological direction left-to-right; by similarity); Enpp2, Autotaxin (Q64610; physiological direction left-to-right; experimental; PMID:12176993)
- Arcanobacterium haemolyticum (strain ATCC 9345 / DSM 20595 / CCM 5947 / CCUG 17215 / LMG 16163 / NBRC 15585 / NCTC 8452 / 11018): pld, Phospholipase D (Q59121; by similarity)
- Bos taurus (Bovine): ENPP2, Autotaxin (A1A4K5; physiological direction left-to-right; by similarity)
- Corynebacterium ulcerans: pld, Phospholipase D (Q59332; by similarity)

Literature: PMID:25528375, PMID:12176993
